ADAM21P1 (Homo sapiens): relations recorded in Comparative Toxicogenomics Database

ADAM21P1 is affected by aflatoxin B1 [PMID 27153756]; valproic acid [PMID 29154799].